Organism: Deinococcus geothermalis (strain DSM 11300 / CIP 105573 / AG-3a)

Sub-pathway: riboflavin from 2-hydroxy-3-oxobutyl phosphate and 5-amino-6-(D-ribitylamino)uracil
Step 1 of 2: 6,7-dimethyl-8-ribityllumazine synthase, gene ribH (Dgeo_0303), UniProt Q1J1M8, EC 2.5.1.78
  (2S)-2-hydroxy-3-oxobutyl phosphate + 5-amino-6-(D-ribitylamino)uracil = 6,7-dimethyl-8-(1-D-ribityl)lumazine + phosphate + 2 H2O + H(+) [RHEA:26152]
  Function: Catalyzes the formation of 6,7-dimethyl-8-ribityllumazine by condensation of 5-amino-6-(D-ribitylamino)uracil with 3,4-dihydroxy-2-butanone 4-phosphate. This is the penultimate step in the biosynthesis of riboflavin.
  Evidence for the pathway: by sequence model

Pathway: riboflavin biosynthesis (cofactor biosynthesis) in Deinococcus geothermalis (strain DSM 11300 / CIP 105573 / AG-3a).
